WDTC1: innate immunity interactions
Curated in InnateDB. Organism: Homo sapiens.

- WDTC1 interacts with CUL4A (physical association). affinity chromatography technology, PMID 16964240; affinity chromatography technology, PMID 21145461; anti tag coimmunoprecipitation, epithelial cell, embryonic kidney cell line, PMID 21145461